# FCN3
Organism: Homo sapiens

Complexes listed under this subunit:
1. FCN3 x3 [PDB; PDB:2j64, PDB:2j5z, PDB:2j60]